MNXR185508: 4-methylphenol dehydrogenase (hydroxylating)

Reaction: 4-hydroxybenzaldehyde + 4 Reduced-Azurins = 4 Oxidized-Azurins + 4-methylphenol + H2O
Not balanced or not checked.
EC numbers: 1.17.9.1 (4-methylphenol dehydrogenase (hydroxylating))

The same reaction in each source database:
- ModelSEED rxn44055: H2O + p-Cresol + 4 Oxidized-Azurins = 4 H+ + p-Hydroxybenzaldehyde + 4 Reduced-Azurins
